Curated chemical-gene interactions, Comparative Toxicogenomics Database
Organism: Homo sapiens

The compound results in decreased expression of protein:
- CCND1, CTNNB1 (PMID 23948132)
- RELA (PMID 23707804)

The compound results in decreased expression of mRNA:
- CCND1 (PMID 23948132)
- MMP2 (PMID 23707804)

The compound results in decreased expression of protein modified form:
- GSK3B (PMID 23948132)

Interactions in context:
- the compound promotes the reaction [SB 203580 results in decreased expression of and results in decreased activity of MMP2 protein] (PMID 23707804)
- the compound promotes the reaction [Wortmannin results in decreased expression of and results in decreased activity of MMP2 protein] (PMID 23707804)
- the compound results in decreased expression of and results in decreased activity of MMP2 protein (PMID 23707804)
- SB 203580 promotes the reaction [the compound results in decreased expression of and results in decreased activity of MMP2 protein] (PMID 23707804)
- Wortmannin promotes the reaction [the compound results in decreased expression of and results in decreased activity of MMP2 protein] (PMID 23707804)
- the compound results in decreased expression of and results in decreased phosphorylation of NFKBIA protein (PMID 23707804)

Compound: brazilein (MeSH C050295)
